MNXR195250: reaction in the MetaNetX namespace

Reaction: ORF3 protein (MNXM1137526) + X domain (MNXM1137530) = ORF3 protein-X domain complex (MNXM1137529)
Not balanced or not checked.

The same reaction in each source database:
- SABIO-RK 15880: ORF3 protein + X domain = ORF3 protein-X domain complex
